2-phenyl-4,4,5,5-tetramethylimidazoline-1-oxyl-3-oxide
Rattus norvegicus, Comparative Toxicogenomics Database, MeSH C079391

Interactions in context:
- 2-phenyl-4,4,5,5-tetramethylimidazoline-1-oxyl-3-oxide inhibits the reaction [linsidomine results in decreased expression of TGFB1 mRNA] (PMID 11994256)
- 2-phenyl-4,4,5,5-tetramethylimidazoline-1-oxyl-3-oxide inhibits the reaction [linsidomine results in decreased expression of TGFB1 protein] (PMID 11994256)

Effects on cell and tissue processes:
- 2-phenyl-4,4,5,5-tetramethylimidazoline-1-oxyl-3-oxide inhibits the reaction [Crotalid Venoms affects regulation of muscle contraction], in Heart Atria (PMID 33238178)
